Pathway figure: ERK1 and ERK2 knockdown differently affect signals involved in patterning of the early embryo
Paper: ERK1 and ERK2 MAPK are key regulators of distinct gene sets in zebrafish embryogenesis. SF Gabby Krens, et al. BMC Genomics. 2008;9:196-196. PMC2390552, F11
Possible Homo sapiens genes, matched automatically to the figure's text: SMURF1, WWP1, NOG, FST, GSC, TBX6, GATA5, NODAL, SPRY2, SPRY4

Caption: ERK1 and ERK2 knockdown differently affect signals involved in patterning of the early embryo. (A-D): Schematic representation of the effects of ERK1 and ERK2 knockdown on the activities of Nodal, FGF, Wnt and BMP signaling pathways in late blastula embryos. (E): effect of ERK2 knockdown (ERK2MO) on early embryonic mesendoderm differentiation. The representation of predicted signaling activity in the wild type embryos is based on the potential range of signals, the expression patterns and range of antagonists, adopted from Schier and Talbot (2005). The combined signaling activities from these pathways are responsible for the differentiation and fate-map of the late blastula/early gastrula stage of the zebrafish embryo (E, late blastula stage, lateral view, dorsal to right, animal pole to top). In the zebrafish embryo, dorsal ventral patterning starts as early as the 128-cell stages by accumulation of β-catenenin at the nuclei of the dorsal cells, rapidly followed by the expression of goosecoid (A). Soon after mid-blastula transition, β-catenin also activates the expression of a number of zygotic genes, including chordin, bozozok and squint (A and D), and FGF signals (C). These genes act to inhibit the action of ventralizing factors or induce mesoderm and endoderm cell fates at the dorsal side. Subsequently, the expression of these genes quickly spreads over the complete margin (E). To establish a mesodermal zone, induction processes occur at the animal – vegetal axis. Complex signaling processes are used by the embryo to induce mesoderm. In a over-simplified manner, it can be said that Nodal (D) signaling is involved in initiation of mesoderm formation, FGFs (C) and Wnt (A) are involved in maintaining the mesoderm state and BMPs (B) are involved in further patterning of the mesoderm [33]. Knockdown of ERK1 (ERK1MO) resulted in an increased expression of the BMP-inhibiting protein smurf1/wwp1 and the ventrally expresses gene vent (A). In addition also the mesoderm marker tbx6 showed a reduced dorsal expansion of its expression domain (Fig. 7K). Combined, this indicates a reduction of ventral signaling, possibly leading to a mild dorsalization of ERK1 knockdown embryos. ERK2 knockdown (ERK2MO) promotes Nodal signaling by repressing the expression of Nodal inhibitors (vox, vent, ved and lft1) (D). Furthermore, it perturbs FGF signaling (repression of fgf8 and components of the RAS-ERK pathway and down regulation of its target genes) and Wnt signaling (repressed expression of frizzled receptors and key components of the Wnt pathway). In addition, perturbed BMP signaling results in incorrect patterning of the mesoderm (B). In summary, this shows that mesendoderm differentiation is still initiated by Nodal signaling (D), but mesendoderm maintenance by FGF and Wnt signaling is defected. This results in reduced expression of mesoderm (ntl, tbx6 and spt) and endoderm (gata5, sox32) marker genes (B, C and E), showing that ERK2 is essential for mesendoderm differentiation (E).
